4-nitro-3-cresol
Gallus gallus, Comparative Toxicogenomics Database, MeSH C008636

4-nitro-3-cresol affects the expression of mRNA:
- COMT, CYP3A37 (PMID 38238931)

4-nitro-3-cresol affects the activity of protein:
- CYP3A (PMID 38238931)

4-nitro-3-cresol affects the expression of protein:
- CYP3A4 (PMID 38238931)

Interactions in context:
- 4-nitro-3-cresol affects the expression of and results in decreased activity of COMT protein (PMID 38238931)
- 4-nitro-3-cresol affects the activity of and results in decreased expression of CYP3A37 protein (PMID 38238931)
